3-Hydroxy-2-methylpyridine-5-carboxylate (cpd00933) in ModelSEED biochemistry

formula C7H6NO3, charge -1, mass 152.0; SMILES Cc1ncc(C(=O)[O-])cc1O; InChIKey NYEFWJFPBFRRKU-UHFFFAOYSA-M

Synonyms: 5-hydroxy-6-methylnicotinate; 5-hydroxy-6-methylpyridine-3-carboxylate

KEGG C01270; MetaCyc CPD-1071; ChEBI 57528

Formed in:
- H+ + 3-Hydroxy-2-methylpyridine-4,5-dicarboxylate => CO2 + 3-Hydroxy-2-methylpyridine-5-carboxylate (rxn02477, EC 4.1.1.51)
Consumed in:
- NADH + O2 + 3-Hydroxy-2-methylpyridine-5-carboxylate => NAD + 2-(Acetamidomethylene)succinate (rxn02427, EC 1.14.12.4)
- NADPH + O2 + 3-Hydroxy-2-methylpyridine-5-carboxylate => NADP + 2-(Acetamidomethylene)succinate (rxn02428, EC 1.14.12.4)
- O2 + 3-Hydroxy-2-methylpyridine-5-carboxylate + NADH-P-OR-NOP <=> 2-(Acetamidomethylene)succinate + NAD-P-OR-NOP (rxn17067, EC 1.14.12.4)
- O2 + 3-Hydroxy-2-methylpyridine-5-carboxylate + NADH-P-OR-NOP <=> NAD-P-OR-NOP + (2E)-2-(acetamidomethylene)succinate (rxn45636, EC 1.14.13.242)